Pectin degradation in Caldicellulosiruptor bescii (strain ATCC BAA-1888 / DSM 6725 / KCTC 15123 / Z-1320) (Anaerocellum thermophilum)

Class: Glycan metabolism

Sub-pathway: 2-dehydro-3-deoxy-D-gluconate from pectin
Step 4 of 5: 4-deoxy-L-threo-5-hexosulose-uronate ketol-isomerase, gene kduI (Athe_2384), UniProt B9MNC2, EC 5.3.1.17
  5-dehydro-4-deoxy-D-glucuronate = 3-deoxy-D-glycero-2,5-hexodiulosonate [RHEA:23896]
  Cofactors: Zn(2+)
  Function: Catalyzes the isomerization of 5-dehydro-4-deoxy-D-glucuronate to 3-deoxy-D-glycero-2,5-hexodiulosonate.
  Evidence for the pathway: by sequence model
